reduced plastoquinone (cpd30519) in ModelSEED biochemistry

Formed in:
- Phytoene + oxidized plastoquinone <=> 2 H+ + Phytofluene + reduced plastoquinone (rxn34650)
- Phytofluene + oxidized plastoquinone <=> zeta-Carotene + reduced plastoquinone (rxn34651)
- 2 H2O + 4 photon (378 to 482 nm, violet/blue) + 2 oxidized plastoquinone <=> O2 (Dummy metabolite to resolve Type IV path) + 2 reduced plastoquinone (rxn35366)
- 2 H2O + 4 photon (659 to 684 nm, red) + 2 oxidized plastoquinone <=> O2 (Dummy metabolite to resolve Type IV path) + 2 reduced plastoquinone (rxn35368)
Consumed in:
- O2 + 2 H+ + Neurosporene + reduced plastoquinone <=> 2 H2O + Lycopene + oxidized plastoquinone (rxn34649)
- O2 + zeta-Carotene + reduced plastoquinone <=> 2 H2O + Neurosporene + oxidized plastoquinone (rxn34655)
- 2 Plastocyanin(Cu2+) + reduced plastoquinone <=> 2 Plastocyanin(Cu+) + oxidized plastoquinone (rxn35363)